Left side:
- N-acetylcadaverine [N-acetylcadaverine(1+)]: CHEBI:134408; formula C7H17N2O, charge 1; SMILES CC(=O)NCCCCC[NH3+]
- H2O [water]: CHEBI:15377; formula H2O, charge 0; SMILES O
Right side:
- cadaverine [cadaverine(2+)]: CHEBI:58384; formula C5H16N2, charge 2; SMILES [NH3+]CCCCC[NH3+]
- acetate: CHEBI:30089; formula C2H3O2, charge -1; SMILES CC(=O)[O-]
Reaction SMILES (left to right): CC(=O)NCCCCC[NH3+].[H]O[H]>>[NH3+]CCCCC[NH3+].CC(=O)[O-]
Status: approved, chemically balanced.

Enzymes curated in Swiss-Prot (8 proteins, 7 organisms):
- Danio rerio (Zebrafish) (Brachydanio rerio): hdac10, Polyamine deacetylase HDAC10 (F1QCV2; experimental; PMID:28516954)
- Homo sapiens (Human): HDAC10, Polyamine deacetylase HDAC10 (Q969S8; experimental; PMID:28516954)
- Mycoplana ramosa (Mycoplana bullata): aphA, Acetylpolyamine amidohydrolase (Q48935; experimental; PMID:3207420, PMID:8824626)
- Pseudomonas aeruginosa (strain ATCC 15692 / DSM 22644 / CIP 104116 / JCM 14847 / LMG 12228 / 1C / PRS 101 / PAO1): aphA, Acetylpolyamine amidohydrolase 1 (Q9I3T5; experimental; PMID:26956223); aphB, Acetylpolyamine amidohydrolase 2 (Q9I6H0; experimental; PMID:26956223)
- Burkholderia pseudomallei (strain 1710b): aphA, Acetylpolyamine amidohydrolase (Q3JUN4; by similarity)
- Mus musculus (Mouse): Hdac10, Polyamine deacetylase HDAC10 (Q6P3E7; by similarity)
- Rattus norvegicus (Rat): Hdac10, Polyamine deacetylase HDAC10 (Q569C4; by similarity)

Literature: PMID:3207420, PMID:8824626, PMID:26956223

These participants make up RHEA:51892: N-acetylcadaverine + H2O = cadaverine + acetate
